Organism: Homo sapiens
Assembly: Heterohexamer

Components:
- RBX1 (E3 ubiquitin-protein ligase RBX1, UniProt P62877), 2 copies
- CUL3 (Cullin-3, UniProt Q13618), 2 copies
- KLHL23 (Kelch-like protein 23, UniProt Q8NBE8), 2 copies

EC: 2.3.2.32
Reactome: R-HSA-976101
Evidence: biological system reconstruction evidence based on inference from background scientific knowledge used in manual assertion (ECO:0005547)
References: PMID 34169920, PMID 35580799, PMID 24959344, PMID 29249570

Complex: CRL3 E3 ubiquitin ligase complex, KLHL23 variant
Complex Portal accession: CPX-8123
Also called: BCR E3 ubiquitin ligase complex, KLHL23 variant; CRL3-KLHL23 complex

E3 ubiquitin ligase which catalyzes the transfer of ubiquitin from an E2 enzyme to a substrate bound to a substrate receptor by promoting the formation of an isopeptide bond between the Ub carboxy-terminus and specific lysine side chains on the substrate. KLHL23 binds to actin and promotes intracellular vinculin focus formation and adhesion strength.

Properties: The cullin protein (CUL3) acts as an assembly fact,or that provides a scaffold for assembly of a RING box-domain protein (RBX1) and a BTB (Bric-a-brac, Tramtrack, and Broad) domain-containing proteins as substrate receptor. The BTB adaptor domain dimerizes and recruits two CUL3 subunits into the CRL3 complex via an 8 amino acid N-terminal extension sequence of CUL3 which enables binding to the 3-box, a two-helix extension of the BTB domain, in a hydrophobic groove centrally located between the BTB and BACK domains of the adaptor. The BTB-containing proteins typically host a second protein-protein interaction domain, so that a single subunit functions as both adaptor and substrate-recognition module.

Gene Ontology: Cul3-RING ubiquitin ligase complex (GO:0031463); ubiquitin protein ligase activity (GO:0061630); proteasome-mediated ubiquitin-dependent protein catabolic process (GO:0043161); ubiquitin binding (GO:0043130)